RHEA:67740: N-acetyl-beta-neuraminate = aceneuramate

Participants:
- N-acetyl-beta-neuraminate [N-acetyl-β-neuraminate]: CHEBI:58705; formula C11H18NO9, charge -1; SMILES CC(=O)N[C@H]1[C@H]([C@H](O)[C@H](O)CO)O[C@](O)(C(=O)[O-])C[C@@H]1O
- aceneuramate: CHEBI:173083; formula C11H18NO9, charge -1; SMILES CC(=O)N[C@@H]([C@@H](O)[C@H](O)[C@H](O)CO)[C@@H](O)CC(=O)C(=O)[O-]
Reaction SMILES (left to right): [H][C@@]1([C@H](O)[C@H](O)CO)O[C@](O)(C(=O)[O-])C[C@H](O)[C@H]1NC(C)=O>>CC(=O)N[C@@H]([C@@H](O)[C@H](O)[C@H](O)CO)[C@@H](O)CC(=O)C(=O)[O-]
Status: approved, chemically balanced.
Cross-references: EcoCyc RXN0-7389; MetaCyc RXN0-7389
Comment: RHEA:67740 part of RHEA:25233

Enzymes curated in Swiss-Prot (2 proteins, 2 organisms):
- Escherichia coli (strain K12): nanQ, N-acetylneuraminate anomerase NanQ (P45424; physiological direction left-to-right and right-to-left; experimental; PMID:33895133)
- Haemophilus influenzae (strain ATCC 51907 / DSM 11121 / KW20 / Rd): nanQ, N-acetylneuraminate anomerase (P44583; physiological direction left-to-right and right-to-left; by similarity)

Literature: PMID:33895133
